Mibefradil
Homo sapiens, Comparative Toxicogenomics Database, MeSH D020748

Mibefradil results in decreased activity of protein:
- ABCB11 (PMID 20829430)
- CYP3A4 (PMID 15860655)
- KCNH2 (PMID 28551711)

Interactions in context:
- Mibefradil inhibits the reaction [AGT protein results in increased abundance of Aldosterone] (PMID 18331727)
- Mibefradil inhibits the reaction [AGT protein results in increased expression of CYP11B2 mRNA] (PMID 18331727)
- Mibefradil inhibits the reaction [AGT protein results in increased uptake of Calcium] (PMID 18331727)
- CACNA1G protein affects the susceptibility to Mibefradil (PMID 12130671)
- Mibefradil inhibits the reaction [CACNA1H protein results in increased transport of Calcium] (PMID 9930755)
- Mibefradil inhibits the reaction [KCNH2 protein results in increased transport of Thallium] (PMID 21158687)

Effects on cell and tissue processes:
- Mibefradil results in increased cell death, in Retina, Cell Line, Tumor (PMID 12130671)
- CACNA1G protein affects the reaction [Mibefradil results in decreased cell population proliferation], in Retina, Cell Line, Tumor (PMID 12130671)
- Mibefradil results in decreased cell population proliferation, in Retina, Cell Line, Tumor (PMID 12130671)
- Mibefradil results in decreased cell population proliferation, in Breast, Cell Line, Tumor (PMID 12130671)
- [Pimozide co-treated with Mibefradil] results in decreased cell population proliferation, in Breast, Cell Line, Tumor (PMID 12130671)
- Mibefradil results in decreased regulation of blood pressure, in Cardiovascular System (PMID 9444446)
- Mibefradil results in increased regulation of cell size, in Retina, Cell Line, Tumor (PMID 12130671)
